A compound

Properties:
  Formula: C4H9NO2S(CH2)n

Reactions:
  omega-(Methylthio)-(E)-alkanal oxime + [Reduced NADPH---hemoprotein reductase] + Oxygen <=> this compound + [Oxidized NADPH---hemoprotein reductase] + H2O (R11651, EC 1.14.14.43)
  this compound + Glutathione <=> (E)-1-(Glutathione-S-yl)-omega-(methylthio)alkylhydroximate + H2O (R11652, EC 1.14.14.43)

This compound is 1-aci-Nitro-omega-(methylthio)alkane.
KEGG compound C21538
Also called: 1-(Methylsulfanyl)-4-aci-nitroalkane

Comment:
  Generic compound in reaction hierarchy

Cross-references:
  PubChem: 336445176
